Ortholog: sialidase
KEGG ortholog K23550
Symbol: nanH
EC: 3.2.1.18

Reactions catalysed
- Galactosylceramide + N-Acetylneuraminate <=> GM4 + H2O (R04018)

Pathways
- Other glycan degradation (map00511)
- Sphingolipid metabolism (map00600)
- Metabolic pathways (map01100)
- Vibrio cholerae infection (map05110)

Functional classification
- KEGG Orthology (KO) > Brite Hierarchies > Protein families: signaling and cellular processes > Bacterial toxins
- Enzymes > 3. Hydrolases > 3.2  Glycosylases > 3.2.1  Glycosidases, i.e. enzymes that hydrolyse O- and S-glycosyl compounds > 3.2.1.18  exo-alpha-sialidase
- Bacterial toxins > Toxins that damage the extracellular matrix > Hyaluronidases/Collagenases

Cross-references
- COG: COG4409
- GO: 0004308
- CAZy: CBM40 GH33

References
- Vimr ER et al. Cloning and expression of the Vibrio cholerae neuraminidase gene nanH in Escherichia coli. J Bacteriol 170:1495-504 (1988) PMID:2832365
